Olfr65 (MGI:MGI:1341910)
GO-CAM causal activity model. Organism: Mus musculus.

Annotated activities:
- Or51b6 acts causally upstream of or within G protein-coupled receptor signaling pathway [PMID 14611657]
- Or51b6 acts causally upstream of or within sensory perception of smell [PMID 14611657]
- Or51b6 has olfactory receptor activity [PMID 14611657]
Other statements:
- Or51b6 (located in membrane) [PMID 14611657]